microRNA: hsa-miR-376c-3p
Species: Homo sapiens
Database: DIANA-TarBase

Experimentally supported targets (67):
ZNFX1, CCND2, PANK2, SLFN11, LAMTOR5, PRNP, ERBIN, ZNF697, NPAS2, SRSF3, PHF20, ZMYM2, PATL1, LRRFIP1, WDFY3, FGF2, KMT2D, PDS5A, OR10K2, ASPM, RAB1A, MTRNR2L10, TMBIM1, CNOT2, ZBED6,
MPHOSPH8, RPS6, SOX4, LTBP1, KLHL28, STAT6, SF3B1, KAT6A, MORF4L2, TNFRSF10B, NKAPD1, UBE2K, AXL, TMEM268, PANK1, TXNRD1, NEURL1B, TMF1, USP36, PLXNA3, DLL1, CANX, RPF1, CYBRD1, PBDC1,
PTPRG, PTBP1, PARVA, GLP1R, NDUFV3, MTRNR2L3, PCLO, ZNF638, MTRNR2L6, NUFIP2, EIF3M, SLC1A4, G3BP2, CAB39, GLS, CDC14A, TMED10
